Reaction: D-cellobiono-1,5-lactone + a quinol = C15602 + D-cellobiose
Not balanced or not checked.

The same reaction in each source database:
- ModelSEED: CELB + C15602 = Cellobiose-1,5-lactone + p-Hydroquinone

Names: Cellobiose:quinone 1-oxidoreductase

Source identifiers: ModelSEED rxn39336
MetaNetX MNXR182906
